# Cyclic nucleotide-gated cation channel alpha-3 (gene CNGA3, UniProt Q16281, HMDBP01119, locus 2q11.2); also called CNG channel alpha-3, CNG-3, CNG3, Cone photoreceptor cGMP-gated channel subunit alpha, Cyclic nucleotide-gated channel alpha-3

Organism: Homo sapiens
Location: Membrane; Multi-pass membrane protein
General function: Involved in ion channel activity
Specific function: Visual signal transduction is mediated by a G-protein coupled cascade using cGMP as second messenger. This protein can be activated by cyclic GMP which leads to an opening of the cation channel and thereby causing a depolarization of cone photoreceptors. Induced a flickering channel gating, weakened the outward rectification in the presence of extracellular calcium, increased sensitivity for L-cis diltiazem and enhanced the cAMP efficacy of the channel when coexpressed with CNGB3. Essential for the generation of light-evoked electrical responses in the red-, green- and blue sensitive cones
Domains: cNMP_binding (PF00027), Ion_trans (PF00520)

## Associated metabolites
Calcium; Cyclic AMP; Guanosine monophosphate; Cyclic GMP

## Gene Ontology
Component: membrane; cell part
Function: ion channel activity; ion transmembrane transporter activity; substrate-specific transmembrane transporter activity; transmembrane transporter activity; transporter activity
Process: establishment of localization; transport; ion transport; transmembrane transport

## References
PMID 15815621, PMID 15489334, PMID 9517456, PMID 7532814, PMID 10888875, PMID 15134637, PMID 9662398, PMID 11536077, PMID 14757870, PMID 15743887, PMID 15712225, PMID 18521937